# 4alpha-Methylfecosterol
KEGG compound C15776

Properties:
* Formula: C29H48O
* Exact mass: 412.3705
* Mol weight: 412.69

Reactions:
* 4alpha-Methyl-5alpha-ergosta-8,14,24(28)-trien-3beta-ol + NADPH + H+ <=> 4alpha-Methylfecosterol + NADP+ (R07483, EC 1.3.1.70)
* 4alpha-Methylfecosterol <=> 24-Methylenelophenol (R07484, EC 5.3.3.5)

Pathways:
* Steroid biosynthesis (map00100)
* Metabolic pathways (map01100)
* Biosynthesis of secondary metabolites (map01110)

Modules:
* Phytosterol biosynthesis, squalene 2,3-epoxide => campesterol/sitosterol (M00917)

Classification:
* Lipids > ST  Sterol lipids > ST01 Sterols > ST0103 Ergosterols and C24-methyl derivatives

Cross-references:
* CAS: 17757-07-2
* PubChem: 47205102
* LIPIDMAPS: LMST01031019
* KNApSAcK: C00007524
* NIKKAJI: J126.773F
